# L-aspartyl-tRNAAsp:ergosterol-3beta-O-L-aspartyltransferase
KEGG reaction R13187

## Equation
L-Aspartyl-tRNA(Asp) + Ergosterol <=> tRNA(Asp) + Ergosteryl-3beta-O-L-aspartate

## Compounds
- tRNA(Asp) (C01638)
- Ergosterol (C01694, C28H44O)
- L-Aspartyl-tRNA(Asp) (C02984, C14H22NO13PR2(C5H8O6PR)n)
- Ergosteryl-3beta-O-L-aspartate (C22691, C32H49NO4)

## Enzymes
- ergosteryl-3beta-O-L-aspartate synthase (EC 2.3.2.37)

## Cross-references
- RHEA: 76558
